Reaction: acetyl-CoA + ADP + phosphate = acetate + ATP + CoA
Mass and charge balanced.
Compounds:
- acetyl-CoA (MNXM1104266; chebi:57288), C23H34N7O17P3S, charge -4, SMILES CC(=O)SCCNC(=O)CCNC(=O)[C@H](O)C(C)(C)COP(=O)([O-])OP(=O)([O-])OC[C@H]1O[C@@H](N2C=NC3=C2N=CN=C3N)[C@H](O)[C@@H]1OP(=O)([O-])[O-]
- ADP (MNXM40333; chebi:456216), C10H12N5O10P2, charge -3, SMILES NC1=NC=NC2=C1N=CN2[C@@H]1O[C@H](COP(=O)([O-])OP(=O)([O-])[O-])[C@@H](O)[C@H]1O
- phosphate (MNXM9; chebi:43474), HO4P, charge -2, SMILES [H]OP(=O)([O-])[O-]
- acetate (MNXM26; chebi:30089), C2H3O2, charge -1, SMILES CC(=O)[O-]
- ATP (MNXM3; chebi:30616), C10H12N5O13P3, charge -4, SMILES NC1=NC=NC2=C1N=CN2[C@@H]1O[C@H](COP(=O)([O-])OP(=O)([O-])OP(=O)([O-])[O-])[C@@H](O)[C@H]1O
- CoA (MNXM727276; chebi:57287), C21H32N7O16P3S, charge -4, SMILES CC(C)(COP(=O)([O-])OP(=O)([O-])OC[C@H]1O[C@@H](N2C=NC3=C2N=CN=C3N)[C@H](O)[C@@H]1OP(=O)([O-])[O-])[C@@H](O)C(=O)NCCC(=O)NCCS

The same reaction in each source database:
- KEGG: ATP + Acetate + CoA <=> ADP + Acetyl-CoA + Orthophosphate
- MetaCyc: coenzyme A + acetate + ATP <=> phosphate + acetyl-CoA + ADP
- Rhea: acetate + ATP + CoA = acetyl-CoA + ADP + phosphate
- SABIO-RK: ATP + Coenzyme A + Acetate = ADP + Phosphate + Acetyl-CoA
- ModelSEED: ATP + CoA + Acetate = ADP + Phosphate + Acetyl-CoA
- VMH: ATP + Acetate + Coenzyme A => ADP + hydrogenphosphate + Acetyl-CoA

Names: acetate:CoA ligase (ADP-forming); Acetate:CoA ligase (ADP-forming); Acetate thiokinase; Acetate--CoA ligase (ADP-forming); Acetyl-CoA synthetase (ADP-forming); R00229; acetate thiokinase; acetate-CoA ligase (ADP-forming); acetyl coenzyme A synthetase (adenosine diphosphate-forming); acetyl-CoA synthetase (ADP-forming); ACETATE--COA-LIGASE-ADP-FORMING-RXN.d; ACETATE--COA-LIGASE-ADP-FORMING-RXN.m; rxn130_x; acetate--CoA ligase (ADP-forming)
EC numbers: 6.2.1.13 (acetate--CoA ligase (ADP-forming))
Source identifiers: KEGG R00229, MetaCyc ACETATE--COA-LIGASE-ADP-FORMING-RXN, Rhea 15081, SABIO-RK 180, ModelSEED rxn00172, ModelSEED rxn27657, ModelSEED rxn27658, ModelSEED rxn31758, VMH ACCOAL2
MetaNetX MNXR106436
